Glycine N-acyltransferase-like protein 1 (gene GLYATL1, UniProt Q969I3, HMDBP07350, locus 11q12.1); also called Acyl-CoA:glycine N-acyltransferase-like protein 1, Glutamine N-acyltransferase

Organism: Homo sapiens
Type: enzyme
EC: 2.3.1.68
Location: Mitochondrion
General function: Involved in glycine N-acyltransferase activity
Specific function: Acyltransferase which transfers an acyl group to the N-terminus of glutamine. Can use phenylacetyl-CoA as an acyl donor.
Domains: Gly_acyl_tr_C (PF08444), Gly_acyl_tr_N (PF06021)

Reactions:
Acyl-CoA+Glutamine = Coenzyme A+N-acyl-L-glutamine (experimental data)

Associated metabolites:
3a,7b,12a-Trihydroxyoxocholanyl-Glycine; 2-Methylbutyrylglycine; 2-Furoylglycine; 3-Methylcrotonylglycine; Deoxycholic acid glycine conjugate; Chenodeoxycholic acid glycine conjugate; Isovalerylglycine; Lithocholic acid glycine conjugate; Hexanoylglycine; Isobutyrylglycine; Hydroxyphenylacetylglycine; Propionylglycine; N-Butyrylglycine; Phenylacetylglycine; Capryloylglycine; Phenylpropionylglycine; Vinylacetylglycine; Valerylglycine; Suberylglycine; Tiglylglycine; N-Acryloylglycine; 3-Phenylpropionylglycine; N-[(3a,5b,7b)-7-hydroxy-24-oxo-3-(sulfooxy)cholan-24-yl]-Glycine; N-[(3a,5b,7a)-3-hydroxy-24-oxo-7-(sulfooxy)cholan-24-yl]-Glycine; Sulfolithocholylglycine; N-[(3a,5b,7a,12a)-3,12-dihydroxy-24-oxo-7-(sulfooxy)cholan-24-yl]-Glycine; N-[(3a,5b,7a,12a)-3,7-dihydroxy-24-oxo-12-(sulfooxy)cholan-24-yl]-Glycine; Glycocholic acid; Glycoursodeoxycholic acid; Salicyluric acid; Hippuric acid; Methyl hippurate; 4-Aminohippuric acid; 3-Hydroxyhippuric acid; Nicotinuric acid; Glutarylglycine; Glycine (PMID 17139284, 17016423); Palmityl-CoA; Heptadecanoyl CoA; Stearoyl-CoA; Eicosanoyl-CoA; Acetyl-CoA; Propionyl-CoA; Butyryl-CoA; Pentanoyl-CoA; Heptanoyl-CoA; Octanoyl-CoA; Nonanoyl-CoA; Decanoyl-CoA (n-C10:0CoA); Undecanoyl-CoA; Lauroyl-CoA; Tetracosanoyl-CoA; Crotonoyl-CoA; Glutaconyl-CoA; trans-2-Hexenoyl-CoA; (2E)-Octenoyl-CoA; (2E)-Decenoyl-CoA; (2E)-Tetradecenoyl-CoA; 3Z-dodecenoyl-CoA; (2E)-Dodecenoyl-CoA; Isobutyryl-CoA; 2-Methylhexanoyl-CoA; Isovaleryl-CoA; Pristanoyl-CoA; Acetylglycine; N-Heptanoylglycine; N-Arachidonoylglycine; 2-Methylbutyryl-CoA; Acrylyl-CoA; (2E)-Hexadecenoyl-CoA; trans-Octadec-2-enoyl-CoA; Hexanoyl-CoA; L-Glutamine; Coenzyme A

Gene Ontology:
Cellular component: mitochondrion
Component: mitochondrion; organelle; membrane-bounded organelle; intracellular membrane-bounded organelle
Function: glycine n-acyltransferase activity; catalytic activity; n-acyltransferase activity; acyltransferase activity; transferase activity, transferring acyl groups other than amino-acyl groups; transferase activity, transferring acyl groups; transferase activity
Molecular function: glycine N-acyltransferase activity; glutamine N-acyltransferase activity

References:
PMID 14702039, PMID 15489334, PMID 16554811